Reaction: diphosphate (MNXM11) + AMP (MNXM728294) + L-Aspartyl-tRNA(Asp) (MNXM730165) = L-aspartate (MNXM1364497) + ATP (MNXM3) + tRNAAsn (MNXM90665)
Not balanced or not checked.
Compounds:
- diphosphate (MNXM11; chebi:33019), HO7P2, charge -3, SMILES [H]OP(=O)([O-])OP(=O)([O-])[O-]
- AMP (MNXM728294; chebi:456215), C10H12N5O7P, charge -2, SMILES NC1=NC=NC2=C1N=CN2[C@@H]1O[C@H](COP(=O)([O-])[O-])[C@@H](O)[C@H]1O
- L-Aspartyl-tRNA(Asp) (MNXM730165; sabiorkM:3866), C19H30NO19P2*3, charge 0, SMILES [*]C1OC(COP(=O)(O)OC2C(COP(=O)(O)OC3C(CO)OC([*])C3O)OC([*])C2O)C(OC(=O)C(N)CC(=O)O)C1O
- L-aspartate (MNXM1364497; chebi:29991), C4H6NO4, charge -1, SMILES [NH3+][C@@H](CC(=O)[O-])C(=O)[O-]
- ATP (MNXM3; chebi:30616), C10H12N5O13P3, charge -4, SMILES NC1=NC=NC2=C1N=CN2[C@@H]1O[C@H](COP(=O)([O-])OP(=O)([O-])OP(=O)([O-])[O-])[C@@H](O)[C@H]1O
- tRNAAsn (MNXM90665; metacycM:ASN-tRNAs), C28H34N11O21P3*, charge -3, SMILES [*]OP(=O)([O-])OC[C@H]1O[C@@H](N2C=CC(N)=NC2=O)[C@H](O)[C@@H]1OP(=O)([O-])OC[C@H]1O[C@@H](N2C=CC(N)=NC2=O)[C@H](O)[C@@H]1OP(=O)([O-])OC[C@H]1O[C@@H](N2C=NC3=C(N)N=CN=C32)[C@H](O)[C@@H]1O

The same reaction in each source database:
- SABIO-RK: ATP + L-Aspartate + tRNA(Asn) = Diphosphate + AMP + L-Aspartyl-tRNA(Asn)

Names: aspartate--tRNA ligase; aspartate--tRNA(Asn) ligase
EC numbers: 6.1.1.12 (aspartate--tRNA ligase); 6.1.1.23 (aspartate--tRNA(Asn) ligase)
Source identifiers: SABIO-RK 3428
MetaNetX MNXR153046
